Organism: Brucella melitensis biotype 1 (strain ATCC 23456 / CCUG 17765 / NCTC 10094 / 16M)

Sub-pathway: biotin from 7,8-diaminononanoate
Step 1 of 2: ATP-dependent dethiobiotin synthetase BioD, gene bioD (BMEII0777), UniProt Q8YBV9, EC 6.3.3.3
  (7R,8S)-7,8-diammoniononanoate + CO2 + ATP = (4R,5S)-dethiobiotin + ADP + phosphate + 3 H(+) [RHEA:15805]
  Cofactors: Mg(2+)
  Location: Cytoplasm
  Evidence for the pathway: by sequence model
Step 2 of 2: Biotin synthase, gene bioB (BMEII0775), UniProt Q8YBW1, EC 2.8.1.6
  (4R,5S)-dethiobiotin + (sulfur carrier)-SH + 2 reduced [2Fe-2S]-[ferredoxin] + 2 S-adenosyl-L-methionine = (sulfur carrier)-H + biotin + 2 5'-deoxyadenosine + 2 L-methionine + 2 oxidized [2Fe-2S]-[ferredoxin] [RHEA:22060]
  Cofactors: [4Fe-4S] cluster, [2Fe-2S] cluster
  Function: Catalyzes the conversion of dethiobiotin (DTB) to biotin by the insertion of a sulfur atom into dethiobiotin via a radical-based mechanism.
  Evidence for the pathway: by sequence model

Pathway: biotin biosynthesis (cofactor biosynthesis) in Brucella melitensis biotype 1 (strain ATCC 23456 / CCUG 17765 / NCTC 10094 / 16M).
